Aluminum (part 6 of 8)
organism not stated, Comparative Toxicogenomics Database, MeSH D000535

- [APP protein modified form binds to Aluminum] which results in increased expression of CTAG2 mRNA (PMID 21298039)
- [APP protein modified form binds to Aluminum] which results in increased expression of CTAGE7P mRNA (PMID 21298039)
- [APP protein modified form binds to Aluminum] which results in increased expression of CTF1 mRNA (PMID 21298039)
- [APP protein modified form binds to Aluminum] which results in increased expression of CXCL12 mRNA (PMID 21298039)
- [APP protein modified form binds to Aluminum] which results in increased expression of CXCL13 mRNA (PMID 21298039)
- [APP protein modified form binds to Aluminum] which results in increased expression of CXCL6 mRNA (PMID 21298039)
- [APP protein modified form binds to Aluminum] which results in increased expression of CXCR6 mRNA (PMID 21298039)
- [APP protein modified form binds to Aluminum] which results in increased expression of CYC mRNA (PMID 21298039)
- [APP protein modified form binds to Aluminum] which results in increased expression of CYP11B1 mRNA (PMID 21298039)
- [APP protein modified form binds to Aluminum] which results in increased expression of CYP2J2 mRNA (PMID 21298039)
- [APP protein modified form binds to Aluminum] which results in increased expression of CYP7B1 mRNA (PMID 21298039)
- [APP protein modified form binds to Aluminum] which results in increased expression of CYSRT1 mRNA (PMID 21298039)
- [APP protein modified form binds to Aluminum] which results in increased expression of DAGLB mRNA (PMID 21298039)
- [APP protein modified form binds to Aluminum] which results in increased expression of DBX2 mRNA (PMID 21298039)
- [APP protein modified form binds to Aluminum] which results in increased expression of DCAF12 mRNA (PMID 21298039)
- [APP protein modified form binds to Aluminum] which results in increased expression of DDX11L5 mRNA (PMID 21298039)
- [APP protein modified form binds to Aluminum] which results in increased expression of DEGS2 mRNA (PMID 21298039)
- [APP protein modified form binds to Aluminum] which results in increased expression of DEPP1 mRNA (PMID 21298039)
- [APP protein modified form binds to Aluminum] which results in increased expression of DHX37 mRNA (PMID 21298039)
- [APP protein modified form binds to Aluminum] which results in increased expression of DIP2C mRNA (PMID 21298039)
- [APP protein modified form binds to Aluminum] which results in increased expression of DMC1 mRNA (PMID 21298039)
- [APP protein modified form binds to Aluminum] which results in increased expression of DMRTC1 mRNA (PMID 21298039)
- [APP protein modified form binds to Aluminum] which results in increased expression of DNAH12 mRNA (PMID 21298039)
- [APP protein modified form binds to Aluminum] which results in increased expression of DNAJC24 mRNA (PMID 21298039)
- [APP protein modified form binds to Aluminum] which results in increased expression of DNAJC5G mRNA (PMID 21298039)
- [APP protein modified form binds to Aluminum] which results in increased expression of DNER mRNA (PMID 21298039)
- [APP protein modified form binds to Aluminum] which results in increased expression of DNHD1 mRNA (PMID 21298039)
- [APP protein modified form binds to Aluminum] which results in increased expression of DNMT3L mRNA (PMID 21298039)
- [APP protein modified form binds to Aluminum] which results in increased expression of DSPP mRNA (PMID 21298039)
- [APP protein modified form binds to Aluminum] which results in increased expression of DUSP15 mRNA (PMID 21298039)
- [APP protein modified form binds to Aluminum] which results in increased expression of DUSP2 mRNA (PMID 21298039)
- [APP protein modified form binds to Aluminum] which results in increased expression of DUSP7 mRNA (PMID 21298039)
- [APP protein modified form binds to Aluminum] which results in increased expression of EBAG9 mRNA (PMID 21298039)
- [APP protein modified form binds to Aluminum] which results in increased expression of ECE1 mRNA (PMID 21298039)
- [APP protein modified form binds to Aluminum] which results in increased expression of EDA mRNA (PMID 21298039)
- [APP protein modified form binds to Aluminum] which results in increased expression of EDDM3B mRNA (PMID 21298039)
- [APP protein modified form binds to Aluminum] which results in increased expression of EDEM2 mRNA (PMID 21298039)
- [APP protein modified form binds to Aluminum] which results in increased expression of EEF2K mRNA (PMID 21298039)
- [APP protein modified form binds to Aluminum] which results in increased expression of EFHC1 mRNA (PMID 21298039)
- [APP protein modified form binds to Aluminum] which results in increased expression of EFNA5 mRNA (PMID 21298039)
- [APP protein modified form binds to Aluminum] which results in increased expression of EFNB1 mRNA (PMID 21298039)
- [APP protein modified form binds to Aluminum] which results in increased expression of EHMT2 mRNA (PMID 21298039)
- [APP protein modified form binds to Aluminum] which results in increased expression of ELF5 mRNA (PMID 21298039)
- [APP protein modified form binds to Aluminum] which results in increased expression of ELN mRNA (PMID 21298039)
- [APP protein modified form binds to Aluminum] which results in increased expression of EMX2 mRNA (PMID 21298039)
- [APP protein modified form binds to Aluminum] which results in increased expression of EN1 mRNA (PMID 21298039)
- [APP protein modified form binds to Aluminum] which results in increased expression of ENTPD6 mRNA (PMID 21298039)
- [APP protein modified form binds to Aluminum] which results in increased expression of EPB41L1 mRNA (PMID 21298039)
- [APP protein modified form binds to Aluminum] which results in increased expression of EPC1 mRNA (PMID 21298039)
- [APP protein modified form binds to Aluminum] which results in increased expression of EPSTI1 mRNA (PMID 21298039)
- [APP protein modified form binds to Aluminum] which results in increased expression of ERC2 mRNA (PMID 21298039)
- [APP protein modified form binds to Aluminum] which results in increased expression of ERMAP mRNA (PMID 21298039)
- [APP protein modified form binds to Aluminum] which results in increased expression of ESPN mRNA (PMID 21298039)
- [APP protein modified form binds to Aluminum] which results in increased expression of ESYT3 mRNA (PMID 21298039)
- [APP protein modified form binds to Aluminum] which results in increased expression of EVPL mRNA (PMID 21298039)
- [APP protein modified form binds to Aluminum] which results in increased expression of EXOG mRNA (PMID 21298039)
- [APP protein modified form binds to Aluminum] which results in increased expression of F13A1 mRNA (PMID 21298039)
- [APP protein modified form binds to Aluminum] which results in increased expression of F2RL3 mRNA (PMID 21298039)
- [APP protein modified form binds to Aluminum] which results in increased expression of FAM3A mRNA (PMID 21298039)
- [APP protein modified form binds to Aluminum] which results in increased expression of FAM47B mRNA (PMID 21298039)
- [APP protein modified form binds to Aluminum] which results in increased expression of FAR2 mRNA (PMID 21298039)
- [APP protein modified form binds to Aluminum] which results in increased expression of FASLG mRNA (PMID 21298039)
- [APP protein modified form binds to Aluminum] which results in increased expression of FAT3 mRNA (PMID 21298039)
- [APP protein modified form binds to Aluminum] which results in increased expression of FBXL14 mRNA (PMID 21298039)
- [APP protein modified form binds to Aluminum] which results in increased expression of FBXO17 mRNA (PMID 21298039)
- [APP protein modified form binds to Aluminum] which results in increased expression of FBXO7 mRNA (PMID 21298039)
- [APP protein modified form binds to Aluminum] which results in increased expression of FBXW10 mRNA (PMID 21298039)
- [APP protein modified form binds to Aluminum] which results in increased expression of FBXW2 mRNA (PMID 21298039)
- [APP protein modified form binds to Aluminum] which results in increased expression of FCN2 mRNA (PMID 21298039)
- [APP protein modified form binds to Aluminum] which results in increased expression of FDPS mRNA (PMID 21298039)
- [APP protein modified form binds to Aluminum] which results in increased expression of FDX1 mRNA (PMID 21298039)
- [APP protein modified form binds to Aluminum] which results in increased expression of FETUB mRNA (PMID 21298039)
- [APP protein modified form binds to Aluminum] which results in increased expression of FGD6 mRNA (PMID 21298039)
- [APP protein modified form binds to Aluminum] which results in increased expression of FKTN mRNA (PMID 21298039)
- [APP protein modified form binds to Aluminum] which results in increased expression of FLRT2 mRNA (PMID 21298039)
- [APP protein modified form binds to Aluminum] which results in increased expression of FOLR2 mRNA (PMID 21298039)
- [APP protein modified form binds to Aluminum] which results in increased expression of FOXD4L4 mRNA (PMID 21298039)
- [APP protein modified form binds to Aluminum] which results in increased expression of FOXI1 mRNA (PMID 21298039)
- [APP protein modified form binds to Aluminum] which results in increased expression of FOXS1 mRNA (PMID 21298039)
- [APP protein modified form binds to Aluminum] which results in increased expression of FRS2 mRNA (PMID 21298039)
- [APP protein modified form binds to Aluminum] which results in increased expression of FRYL mRNA (PMID 21298039)
- [APP protein modified form binds to Aluminum] which results in increased expression of FSCN2 mRNA (PMID 21298039)
- [APP protein modified form binds to Aluminum] which results in increased expression of FTCD mRNA (PMID 21298039)
- [APP protein modified form binds to Aluminum] which results in increased expression of FTSJ3 mRNA (PMID 21298039)
- [APP protein modified form binds to Aluminum] which results in increased expression of FURIN mRNA (PMID 21298039)
- [APP protein modified form binds to Aluminum] which results in increased expression of FUT1 mRNA (PMID 21298039)
- [APP protein modified form binds to Aluminum] which results in increased expression of FUT2 mRNA (PMID 21298039)
- [APP protein modified form binds to Aluminum] which results in increased expression of FXYD7 mRNA (PMID 21298039)
- [APP protein modified form binds to Aluminum] which results in increased expression of GABRR3 mRNA (PMID 21298039)
- [APP protein modified form binds to Aluminum] which results in increased expression of GALR3 mRNA (PMID 21298039)
- [APP protein modified form binds to Aluminum] which results in increased expression of GAR1 mRNA (PMID 21298039)
- [APP protein modified form binds to Aluminum] which results in increased expression of GAS8-AS1 mRNA (PMID 21298039)
- [APP protein modified form binds to Aluminum] which results in increased expression of GCHFR mRNA (PMID 21298039)
- [APP protein modified form binds to Aluminum] which results in increased expression of GCNA mRNA (PMID 21298039)
- [APP protein modified form binds to Aluminum] which results in increased expression of GCNT3 mRNA (PMID 21298039)
- [APP protein modified form binds to Aluminum] which results in increased expression of GFOD1 mRNA (PMID 21298039)
- [APP protein modified form binds to Aluminum] which results in increased expression of GGA1 mRNA (PMID 21298039)
- [APP protein modified form binds to Aluminum] which results in increased expression of GIPC3 mRNA (PMID 21298039)
- [APP protein modified form binds to Aluminum] which results in increased expression of GLE1 mRNA (PMID 21298039)
- [APP protein modified form binds to Aluminum] which results in increased expression of GLP1R mRNA (PMID 21298039)
- [APP protein modified form binds to Aluminum] which results in increased expression of GMPPA mRNA (PMID 21298039)
- [APP protein modified form binds to Aluminum] which results in increased expression of GNAQ mRNA (PMID 21298039)
- [APP protein modified form binds to Aluminum] which results in increased expression of GNRH1 mRNA (PMID 21298039)
- [APP protein modified form binds to Aluminum] which results in increased expression of GPC5 mRNA (PMID 21298039)
- [APP protein modified form binds to Aluminum] which results in increased expression of GPLD1 mRNA (PMID 21298039)
- [APP protein modified form binds to Aluminum] which results in increased expression of GPR119 mRNA (PMID 21298039)
- [APP protein modified form binds to Aluminum] which results in increased expression of GPR143 mRNA (PMID 21298039)
- [APP protein modified form binds to Aluminum] which results in increased expression of GPR150 mRNA (PMID 21298039)
- [APP protein modified form binds to Aluminum] which results in increased expression of GPR156 mRNA (PMID 21298039)
- [APP protein modified form binds to Aluminum] which results in increased expression of GPR15 mRNA (PMID 21298039)
- [APP protein modified form binds to Aluminum] which results in increased expression of GPR18 mRNA (PMID 21298039)
- [APP protein modified form binds to Aluminum] which results in increased expression of GPRC5A mRNA (PMID 21298039)
- [APP protein modified form binds to Aluminum] which results in increased expression of GPRIN1 mRNA (PMID 21298039)
- [APP protein modified form binds to Aluminum] which results in increased expression of GRHL3 mRNA (PMID 21298039)
- [APP protein modified form binds to Aluminum] which results in increased expression of GRIA3 mRNA (PMID 21298039)
- [APP protein modified form binds to Aluminum] which results in increased expression of GRID1 mRNA (PMID 21298039)
- [APP protein modified form binds to Aluminum] which results in increased expression of GRIN2C mRNA (PMID 21298039)
- [APP protein modified form binds to Aluminum] which results in increased expression of GSPT1 mRNA (PMID 21298039)
- [APP protein modified form binds to Aluminum] which results in increased expression of GTF2A1L mRNA (PMID 21298039)
- [APP protein modified form binds to Aluminum] which results in increased expression of GYG2 mRNA (PMID 21298039)
- [APP protein modified form binds to Aluminum] which results in increased expression of GZMH mRNA (PMID 21298039)
- [APP protein modified form binds to Aluminum] which results in increased expression of H1-8 mRNA (PMID 21298039)
- [APP protein modified form binds to Aluminum] which results in increased expression of H1-9P mRNA (PMID 21298039)
- [APP protein modified form binds to Aluminum] which results in increased expression of H2AJ mRNA (PMID 21298039)
- [APP protein modified form binds to Aluminum] which results in increased expression of HAS2 mRNA (PMID 21298039)
- [APP protein modified form binds to Aluminum] which results in increased expression of HDAC9 mRNA (PMID 21298039)
- [APP protein modified form binds to Aluminum] which results in increased expression of HDLBP mRNA (PMID 21298039)
- [APP protein modified form binds to Aluminum] which results in increased expression of HELZ2 mRNA (PMID 21298039)
- [APP protein modified form binds to Aluminum] which results in increased expression of HERC6 mRNA (PMID 21298039)
- [APP protein modified form binds to Aluminum] which results in increased expression of HES7 mRNA (PMID 21298039)
- [APP protein modified form binds to Aluminum] which results in increased expression of HEXIM1 mRNA (PMID 21298039)
- [APP protein modified form binds to Aluminum] which results in increased expression of HIPK1 mRNA (PMID 21298039)
- [APP protein modified form binds to Aluminum] which results in increased expression of HIPK3 mRNA (PMID 21298039)
- [APP protein modified form binds to Aluminum] which results in increased expression of HLA-DMA mRNA (PMID 21298039)
- [APP protein modified form binds to Aluminum] which results in increased expression of HLA-DQA1 mRNA (PMID 21298039)
- [APP protein modified form binds to Aluminum] which results in increased expression of HMCES mRNA (PMID 21298039)
- [APP protein modified form binds to Aluminum] which results in increased expression of HMCN1 mRNA (PMID 21298039)
- [APP protein modified form binds to Aluminum] which results in increased expression of HMOX1 mRNA (PMID 21298039)
- [APP protein modified form binds to Aluminum] which results in increased expression of HNRNPL mRNA (PMID 21298039)
- [APP protein modified form binds to Aluminum] which results in increased expression of HOXA5 mRNA (PMID 21298039)
- [APP protein modified form binds to Aluminum] which results in increased expression of HOXB5 mRNA (PMID 21298039)
- [APP protein modified form binds to Aluminum] which results in increased expression of HOXD11 mRNA (PMID 21298039)
- [APP protein modified form binds to Aluminum] which results in increased expression of HR mRNA (PMID 21298039)
- [APP protein modified form binds to Aluminum] which results in increased expression of HS6ST3 mRNA (PMID 21298039)
- [APP protein modified form binds to Aluminum] which results in increased expression of HSD3B1 mRNA (PMID 21298039)
- [APP protein modified form binds to Aluminum] which results in increased expression of HSH2D mRNA (PMID 21298039)
- [APP protein modified form binds to Aluminum] which results in increased expression of HSPA12B mRNA (PMID 21298039)
- [APP protein modified form binds to Aluminum] which results in increased expression of HSPB8 mRNA (PMID 21298039)
- [APP protein modified form binds to Aluminum] which results in increased expression of HTR1D mRNA (PMID 21298039)
- [APP protein modified form binds to Aluminum] which results in increased expression of IDE mRNA (PMID 21298039)
- [APP protein modified form binds to Aluminum] which results in increased expression of IDI2-AS1 mRNA (PMID 21298039)
- [APP protein modified form binds to Aluminum] which results in increased expression of IFNA13 mRNA (PMID 21298039)
- [APP protein modified form binds to Aluminum] which results in increased expression of IFNA17 mRNA (PMID 21298039)
- [APP protein modified form binds to Aluminum] which results in increased expression of IFNA2 mRNA (PMID 21298039)
- [APP protein modified form binds to Aluminum] which results in increased expression of IFNA8 mRNA (PMID 21298039)
- [APP protein modified form binds to Aluminum] which results in increased expression of IFT81 mRNA (PMID 21298039)
- [APP protein modified form binds to Aluminum] which results in increased expression of IFT88 mRNA (PMID 21298039)
- [APP protein modified form binds to Aluminum] which results in increased expression of IGSF6 mRNA (PMID 21298039)
- [APP protein modified form binds to Aluminum] which results in increased expression of IGSF9 mRNA (PMID 21298039)
- [APP protein modified form binds to Aluminum] which results in increased expression of IL12RB2 mRNA (PMID 21298039)
- [APP protein modified form binds to Aluminum] which results in increased expression of IL17R mRNA (PMID 21298039)
- [APP protein modified form binds to Aluminum] which results in increased expression of IL20 mRNA (PMID 21298039)
- [APP protein modified form binds to Aluminum] which results in increased expression of IL36G mRNA (PMID 21298039)
- [APP protein modified form binds to Aluminum] which results in increased expression of ILDR1 mRNA (PMID 21298039)
- [APP protein modified form binds to Aluminum] which results in increased expression of IMPG1 mRNA (PMID 21298039)
- [APP protein modified form binds to Aluminum] which results in increased expression of INGX mRNA (PMID 21298039)
- [APP protein modified form binds to Aluminum] which results in increased expression of INPP5F mRNA (PMID 21298039)
- [APP protein modified form binds to Aluminum] which results in increased expression of IPF1 mRNA (PMID 21298039)
- [APP protein modified form binds to Aluminum] which results in increased expression of IRX3 mRNA (PMID 21298039)
- [APP protein modified form binds to Aluminum] which results in increased expression of ISM1 mRNA (PMID 21298039)
- [APP protein modified form binds to Aluminum] which results in increased expression of ISYNA1 mRNA (PMID 21298039)
- [APP protein modified form binds to Aluminum] which results in increased expression of ITCH mRNA (PMID 21298039)
- [APP protein modified form binds to Aluminum] which results in increased expression of ITGA2B mRNA (PMID 21298039)
- [APP protein modified form binds to Aluminum] which results in increased expression of ITGA2 mRNA (PMID 21298039)
- [APP protein modified form binds to Aluminum] which results in increased expression of ITPK1 mRNA (PMID 21298039)
- [APP protein modified form binds to Aluminum] which results in increased expression of JCAD mRNA (PMID 21298039)
- [APP protein modified form binds to Aluminum] which results in increased expression of JPH1 mRNA (PMID 21298039)
- [APP protein modified form binds to Aluminum] which results in increased expression of JUN mRNA (PMID 21298039)
- [APP protein modified form binds to Aluminum] which results in increased expression of KAAG1 mRNA (PMID 21298039)
- [APP protein modified form binds to Aluminum] which results in increased expression of KALRN mRNA (PMID 21298039)
- [APP protein modified form binds to Aluminum] which results in increased expression of KAZALD1 mRNA (PMID 21298039)
- [APP protein modified form binds to Aluminum] which results in increased expression of KCNA6 mRNA (PMID 21298039)
- [APP protein modified form binds to Aluminum] which results in increased expression of KCNB2 mRNA (PMID 21298039)
- [APP protein modified form binds to Aluminum] which results in increased expression of KCNE5 mRNA (PMID 21298039)
- [APP protein modified form binds to Aluminum] which results in increased expression of KCNG4 mRNA (PMID 21298039)
- [APP protein modified form binds to Aluminum] which results in increased expression of KCNIP1 mRNA (PMID 21298039)
- [APP protein modified form binds to Aluminum] which results in increased expression of KCNIP3 mRNA (PMID 21298039)
- [APP protein modified form binds to Aluminum] which results in increased expression of KCNJ6 mRNA (PMID 21298039)
- [APP protein modified form binds to Aluminum] which results in increased expression of KCTD9 mRNA (PMID 21298039)
- [APP protein modified form binds to Aluminum] which results in increased expression of KIF13A mRNA (PMID 21298039)
- [APP protein modified form binds to Aluminum] which results in increased expression of KIF13B mRNA (PMID 21298039)
- [APP protein modified form binds to Aluminum] which results in increased expression of KIF7 mRNA (PMID 21298039)
- [APP protein modified form binds to Aluminum] which results in increased expression of KIFC3 mRNA (PMID 21298039)
- [APP protein modified form binds to Aluminum] which results in increased expression of KISS1 mRNA (PMID 21298039)
- [APP protein modified form binds to Aluminum] which results in increased expression of KIT mRNA (PMID 21298039)
- [APP protein modified form binds to Aluminum] which results in increased expression of KLF6 mRNA (PMID 21298039)
- [APP protein modified form binds to Aluminum] which results in increased expression of KLHL21 mRNA (PMID 21298039)
- [APP protein modified form binds to Aluminum] which results in increased expression of KRT73 mRNA (PMID 21298039)
- [APP protein modified form binds to Aluminum] which results in increased expression of KRTAP10-6 mRNA (PMID 21298039)
- [APP protein modified form binds to Aluminum] which results in increased expression of KRTAP13-4 mRNA (PMID 21298039)
- [APP protein modified form binds to Aluminum] which results in increased expression of KRTAP21-1 mRNA (PMID 21298039)
- [APP protein modified form binds to Aluminum] which results in increased expression of KRTAP23-1 mRNA (PMID 21298039)
- [APP protein modified form binds to Aluminum] which results in increased expression of L2HGDH mRNA (PMID 21298039)
- [APP protein modified form binds to Aluminum] which results in increased expression of L3HYPDH mRNA (PMID 21298039)
- [APP protein modified form binds to Aluminum] which results in increased expression of L3MBTL2 mRNA (PMID 21298039)
- [APP protein modified form binds to Aluminum] which results in increased expression of LAIR1 mRNA (PMID 21298039)
- [APP protein modified form binds to Aluminum] which results in increased expression of LAMB2 mRNA (PMID 21298039)
- [APP protein modified form binds to Aluminum] which results in increased expression of LARGE2 mRNA (PMID 21298039)
- [APP protein modified form binds to Aluminum] which results in increased expression of LASP1 mRNA (PMID 21298039)
- [APP protein modified form binds to Aluminum] which results in increased expression of LATS1 mRNA (PMID 21298039)
- [APP protein modified form binds to Aluminum] which results in increased expression of LCP1 mRNA (PMID 21298039)
- [APP protein modified form binds to Aluminum] which results in increased expression of LGALSL mRNA (PMID 21298039)
- [APP protein modified form binds to Aluminum] which results in increased expression of LHFPL2 mRNA (PMID 21298039)
- [APP protein modified form binds to Aluminum] which results in increased expression of LILRA2 mRNA (PMID 21298039)
- [APP protein modified form binds to Aluminum] which results in increased expression of LIMK1 mRNA (PMID 21298039)
- [APP protein modified form binds to Aluminum] which results in increased expression of LINC00208 mRNA (PMID 21298039)
- [APP protein modified form binds to Aluminum] which results in increased expression of LINC00302 mRNA (PMID 21298039)
- [APP protein modified form binds to Aluminum] which results in increased expression of LINC00686 mRNA (PMID 21298039)
- [APP protein modified form binds to Aluminum] which results in increased expression of LINC00687 mRNA (PMID 21298039)
- [APP protein modified form binds to Aluminum] which results in increased expression of LINC01548 mRNA (PMID 21298039)
- [APP protein modified form binds to Aluminum] which results in increased expression of LINC01565 mRNA (PMID 21298039)
- [APP protein modified form binds to Aluminum] which results in increased expression of LMO2 mRNA (PMID 21298039)
- [APP protein modified form binds to Aluminum] which results in increased expression of LPP mRNA (PMID 21298039)
- [APP protein modified form binds to Aluminum] which results in increased expression of LRAT mRNA (PMID 21298039)
- [APP protein modified form binds to Aluminum] which results in increased expression of LRFN3 mRNA (PMID 21298039)
- [APP protein modified form binds to Aluminum] which results in increased expression of LRIT2 mRNA (PMID 21298039)
- [APP protein modified form binds to Aluminum] which results in increased expression of LRRC69 mRNA (PMID 21298039)
- [APP protein modified form binds to Aluminum] which results in increased expression of LRRC8B mRNA (PMID 21298039)
- [APP protein modified form binds to Aluminum] which results in increased expression of LRRN2 mRNA (PMID 21298039)
